Pathway figure: JA biosynthesis and signaling pathway in tea plants
Paper: Recent Progress Regarding Jasmonates in Tea Plants: Biosynthesis, Signaling, and Function in Stress Responses. Xin Zhang, et al. Int J Mol Sci. 2024 Jan;25(2). PMC10816084, F1
Possible Homo sapiens genes, matched automatically to the figure's text: LOX, ARHGAP31, ZNF346, MTCO2P12, KITLG

Caption: Overview of JA biosynthesis and signaling pathway in tea plants. In chloroplasts, polyunsaturated fatty acids are converted to 12-oxophytodienoic acid (12-OPDA) by the sequential activities of several enzymes including lipoxygenase (LOX), allene oxide synthase (AOS), and allene oxide cyclase (AOC). 12-OPDA is then transported to the peroxisome and reduced by OPDA reductase3 (OPR3) to 3-oxo-2-(2′(Z)-pentenyl)-cyclopentane-1-octanoic acid (OPC-8:0); OPC-8:0 undergoes β-oxidation by acyl-CoA oxidase (ACX) to yield JA; in the cytosol, JA is converted to JA-Ile by jasmonoyl-isoleucine synthetase (JAR1) and MeJA by JA methyltransferase (JMT). JA-Ile is transported to the nucleus and perceived by the COI1-JAZ co-receptor complex upon stimulation (high JA-Ile levels). Jasmonate ZIM domain proteins (JAZs) are recruited by COI1 and subjected to ubiquitinylation and subsequent degradation by the 26S proteasome. Subsequently, bHLH transcription factor (MYC2) can activate the transcription of early JA-responsive genes such as those encoding JAZ and MYC2. SCF complex: complex consisting of Skp1, Cullin-1, and F-box protein; Ub: ubiquitin. See the explanations in the text. The enzymes reported to be involved in JA biosynthesis in the tea plant (blue) are shown
